Pathway figure: Molecular composition of CAR-T cell-derived exosomes
Paper: From CAR-T Cells to Exosome-Based Immunotherapy: Exploring the Frontiers of Cell-Free Targeted Cancer Therapeutics. Alexandru Tîrziu, et al. Cells. 2026 Jan;15(1). PMC12785333, F4
Automatic matches of the figure's words to Homo sapiens gene names (unchecked): RN7SL1, CD2, CXCR4, FYN, LCK, MIR155, CD63, CD9, CD81

Caption: Molecular composition of CAR-T cell-derived exosomes. The exosomal surface displays the chimeric antigen receptor (CAR) responsible for tumor antigen recognition, along with key adhesion and signaling molecules including CD2, LFA-1 (lymphocyte function-associated antigen-1), and CXCR4 chemokine receptor, facilitating cellular interaction and migration. The exosome membrane also expresses the pro-apoptotic Apo2L and FasL ligands, major histocompatibility complex class I (MHC I) molecules for antigen presentation, and tetraspanins CD9, CD63, and CD81 for exosome biogenesis and cargo sorting. Internal cargo includes cytotoxic effector proteins granzyme A/B and perforin, which mediate target cell lysis. Associated signaling kinases Lck and Fyn phosphorylate downstream targets to promote activation. The exosomes carry microRNAs (miRNAs) such as miR-155 and miR-146a that activate TLR/NF-κB pathways, miR-181 and let-7a that regulate T cell differentiation and activation, and miR-15, miR-16, and miR-92 involved in lipid/glucose metabolism and mitochondrial function, contributing to T cell proliferation and survival. Therapeutic drug loading cargo such as paclitaxel, RN7SL1, and miR-34a highlight the potential of CAR-T Exos as delivery vehicles. Created in BioRender. Tirziu, A. (2025), https://BioRender.com/n137ly7 (accessed on 29 December 2025) [84,201,202]
